Hoxa10 (MGI:MGI:96171)
Organism: Mus musculus
Type: Gene Ontology causal activity model

Annotated activities:
- Hoxa10 has DNA binding [author statement supported by traceable reference: PMID 11900456]
- Hoxa10 acts causally upstream of or within embryonic limb morphogenesis [genetic interaction: PMID 12869760]
- Hoxa10 acts causally upstream of or within skeletal system development (results in development of S1 vertebra) [genetic interaction: PMID 12869760]
- Hoxa10 acts causally upstream of or within proximal/distal pattern formation (occurs in hindlimb) [genetic interaction: PMID 12869760]
- Hoxa10 acts causally upstream of or within skeletal system development (results in development of S4 vertebra) [genetic interaction: PMID 12869760]
- Hoxa10 acts causally upstream of or within uterus development [genetic interaction: PMID 23760953]
- Hoxa10 acts causally upstream of or within skeletal system development (results in development of L4 vertebra) [genetic interaction: PMID 12869760]
- Hoxa10 acts causally upstream of or within skeletal system development (results in development of pelvic girdle skeleton) [genetic interaction: PMID 12869760]
- Hoxa10 acts causally upstream of or within skeletal system development (results in development of L6 vertebra) [genetic interaction: PMID 12869760]
- Hoxa10 acts causally upstream of or within skeletal system development (results in development of S3 vertebra) [genetic interaction: PMID 12869760]
- Hoxa10 acts causally upstream of or within anterior/posterior pattern specification (occurs in lumbar vertebra) [genetic interaction: PMID 12869760]
- Hoxa10 acts causally upstream of or within single fertilization [genetic interaction: PMID 23760953]
- Hoxa10 acts causally upstream of or within male gonad development [genetic interaction: PMID 23760953]
- Hoxa10 acts causally upstream of or within regulation of gene expression [genetic interaction: PMID 23760953]
- Hoxa10 acts causally upstream of or within anterior/posterior pattern specification (occurs in pelvic girdle skeleton) [genetic interaction: PMID 12869760]
- Hoxa10 acts causally upstream of or within skeletal system development (results in development of L2 vertebra) [genetic interaction: PMID 12869760]
- Hoxa10 acts causally upstream of or within skeletal system development (results in development of L1 vertebra) [genetic interaction: PMID 12869760]
- Hoxa10 acts causally upstream of or within multicellular organism development [direct assay: PMID 11900456]
- Hoxa10 acts causally upstream of or within anterior/posterior pattern specification (occurs in sacral vertebra) [genetic interaction: PMID 12869760]
- Hoxa10 acts causally upstream of or within skeletal system development (results in development of S2 vertebra) [genetic interaction: PMID 12869760]
- Hoxa10 acts causally upstream of or within skeletal system development (results in development of L3 vertebra) [genetic interaction: PMID 12869760]
- Hoxa10 acts causally upstream of or within spermatogenesis [genetic interaction: PMID 23760953]
- Hoxa10 acts causally upstream of or within skeletal system development (results in development of L5 vertebra) [genetic interaction: PMID 12869760]
- Hoxa10 acts causally upstream of or within proximal/distal pattern formation (occurs in forelimb) [genetic interaction: PMID 12869760]
Other statements:
- Hoxa10 (part of transcription regulator complex) [direct assay: PMID 9343407]